NAB2 (NGFI-A binding protein 2 (EGR1 binding protein 2))
Signalling relations curated in SPIKE. Organism: Homo sapiens.

Upstream: EGR1 activates (+) NAB2 by transcription regulation [Thiel G 2002, PMID 12384981]
Downstream: NAB2 inhibits (-) EGR1 by physical interaction [Thiel G 2002, PMID 12384981]